Pathway: isopentenyl diphosphate biosynthesis via DXP pathway
Organism: Brucella anthropi (strain ATCC 49188 / DSM 6882 / CCUG 24695 / JCM 21032 / LMG 3331 / NBRC 15819 / NCTC 12168 / Alc 37) (Ochrobactrum anthropi)

Class: Isoprenoid biosynthesis

Sub-pathway: isopentenyl diphosphate from 1-deoxy-D-xylulose 5-phosphate
Step 2 of 6: Bifunctional enzyme IspD/IspF, gene ispDF (Oant_2069), UniProt A6X0N1, EC 2.7.7.60, 4.6.1.12
  2-C-methyl-D-erythritol 4-phosphate + CTP + H(+) = 4-CDP-2-C-methyl-D-erythritol + diphosphate [RHEA:13429]
  4-CDP-2-C-methyl-D-erythritol 2-phosphate = 2-C-methyl-D-erythritol 2,4-cyclic diphosphate + CMP [RHEA:23864]
  Cofactors: a divalent metal cation
  Evidence for the pathway: by sequence model
Step 4 of 6: Bifunctional enzyme IspD/IspF, gene ispDF (Oant_2069), UniProt A6X0N1, EC 2.7.7.60, 4.6.1.12
  2-C-methyl-D-erythritol 4-phosphate + CTP + H(+) = 4-CDP-2-C-methyl-D-erythritol + diphosphate [RHEA:13429]
  4-CDP-2-C-methyl-D-erythritol 2-phosphate = 2-C-methyl-D-erythritol 2,4-cyclic diphosphate + CMP [RHEA:23864]
  Cofactors: a divalent metal cation
  Function: Bifunctional enzyme that catalyzes the formation of 4-diphosphocytidyl-2-C-methyl-D-erythritol from CTP and 2-C-methyl-D-erythritol 4-phosphate (MEP) (IspD), and catalyzes the conversion of 4-diphosphocytidyl-2-C-methyl-D-erythritol 2-phosphate (CDP-ME2P) to 2-C-methyl-D-erythritol 2,4-cyclodiphosphate (ME-CPP) with a corresponding release of cytidine 5-monophosphate (CMP) (IspF).
  Evidence for the pathway: by sequence model
Step 5 of 6: 4-hydroxy-3-methylbut-2-en-1-yl diphosphate synthase (flavodoxin), gene ispG (Oant_1123), UniProt A6WXY9, EC 1.17.7.3
  (2E)-4-hydroxy-3-methylbut-2-enyl diphosphate + oxidized [flavodoxin] + H2O + 2 H(+) = 2-C-methyl-D-erythritol 2,4-cyclic diphosphate + reduced [flavodoxin] [RHEA:43604]
  Cofactors: [4Fe-4S] cluster
  Function: Converts 2C-methyl-D-erythritol 2,4-cyclodiphosphate (ME-2,4cPP) into 1-hydroxy-2-methyl-2-(E)-butenyl 4-diphosphate.
  Evidence for the pathway: by sequence model
Step 6 of 6: 4-hydroxy-3-methylbut-2-enyl diphosphate reductase, gene ispH (Oant_0589), UniProt A6WWG6, EC 1.17.7.4
  isopentenyl diphosphate + 2 oxidized [2Fe-2S]-[ferredoxin] + H2O = (2E)-4-hydroxy-3-methylbut-2-enyl diphosphate + 2 reduced [2Fe-2S]-[ferredoxin] + 2 H(+) [RHEA:24488]
  dimethylallyl diphosphate + 2 oxidized [2Fe-2S]-[ferredoxin] + H2O = (2E)-4-hydroxy-3-methylbut-2-enyl diphosphate + 2 reduced [2Fe-2S]-[ferredoxin] + 2 H(+) [RHEA:24825]
  Cofactors: [4Fe-4S] cluster
  Function: Catalyzes the conversion of 1-hydroxy-2-methyl-2-(E)-butenyl 4-diphosphate (HMBPP) into a mixture of isopentenyl diphosphate (IPP) and dimethylallyl diphosphate (DMAPP). Acts in the terminal step of the DOXP/MEP pathway for isoprenoid precursor biosynthesis.
  Evidence for the pathway: by sequence model
